Pathway figure: A widespread riboswitch candidate that controls bacterial genes involved in molybdenum cofactor and tungsten cofactor metabolism
Paper: A widespread riboswitch candidate that controls bacterial genes involved in molybdenum cofactor and tungsten cofactor metabolism. Elizabeth E Regulski, et al. Mol Microbiol. 2008 May;68(4):918-932. PMC2408646, F2
Text mining of the figure suggests these Homo sapiens genes: SI, TCEA1

Caption: A. Schematic representation of the moaABCDE operon of E. coli. Nucleotide numbers for the genome region upstream of the moaA ORF are established by defining the first transcription start site (S1) as +1 and a second transcription start site (S2) as −87. The approximate locations of the FNR and ModE binding sites are indicated with filled boxes, and the region designated as the Moco RNA motif begins and ends with the terminal nucleotides of P1 (). Numbering system and locations of various features are as reported previously (). B. Pathway for molybdenum cofactor biosynthesis in eubacteria (). Proteins with abbreviated designations are enzymes in the pathway except for ModABC, which is an ABC-type molybdate transporter. The precise function of MoaB is unknown, but structural studies (; ) indicate that it is similar to MogA and therefore is likely to be involved in molybdopterin biosynthesis. Question marks indicate that the biosynthetic enzymes for the conversion are not known. Other proteins listed are enzymes that use Moco derivatives as coenzymes. Proteins whose coding regions are located downstream and near a Moco RNA motif in at least one organism are highlighted with black shading.
